tubeimoside I
Homo sapiens, Comparative Toxicogenomics Database, MeSH C051084

Interactions in context:
- [tubeimoside I co-treated with Cisplatin] results in increased expression of BAX protein (PMID 21687949)
- [tubeimoside I co-treated with Cisplatin] results in decreased expression of BCL2 protein (PMID 21687949)
